Text mining of the figure suggests these Homo sapiens genes: CTSD, SNCA

Caption: Hypothesized mechanism for GBA-associated lysosomal dysfunction in Parkinson disease. (A) In a normally functioning lysosome, GBA is associated with the inner part of the lysosomal membrane, and degrades glucocerebrosides to glucose and ceramide, thus controlling the proper composition of the membrane. The chaperone-mediated autophagy receptor, LAMP2A, is able to freely move out of lipid rafts, create complexes, and internalize SNCA into the lysosome for degradation. (B) Impaired GBA activity can affect the composition of the membrane, leading to an increased density of lipid rafts on the lysosomal membrane. In this scenario, it is more difficult for LAMP2A to create the complexes required for the internalization of SNCA into the lysosome, leading to SNCA accumulation. This effect of GBA impairment on the lysosomal membrane may interrupt other pathways, and affect macroautophagy and mitophagy, which will lead to the accumulation of damaged mitochondria and increased oxidative stress.
Paper: Genetic perspective on the role of the autophagy-lysosome pathway in Parkinson disease. Ziv Gan-Or, et al. Autophagy. 2015 Sep;11(9):1443-1457. PMC4590678, F2
Pathway figure: Hypothesized mechanism for GBA-associated lysosomal dysfunction in Parkinson disease
